Ortholog: peptidyl-tRNA hydrolase ICT1 (large subunit ribosomal protein L58)
KEGG ortholog K15033
Symbol: MRPL58, ICT1
EC: 3.1.1.29

Pathways:
Ribosome (map03010)

Functional classification:
KEGG Orthology (KO) > Brite Hierarchies > Protein families: genetic information processing > Translation factors
Enzymes > 3. Hydrolases > 3.1  Acting on ester bonds > 3.1.1  Carboxylic-ester hydrolases > 3.1.1.29  peptidyl-tRNA hydrolase
Translation factors > Eukaryotic type > Release factors

Genes in model organisms:
Homo sapiens (human): MRPL58
Mus musculus (house mouse): Mrpl58
Drosophila melanogaster (fruit fly): CG6094
Caenorhabditis elegans (nematode): R02F2.9
Saccharomyces cerevisiae (budding yeast): PTH4
Arabidopsis thaliana (thale cress): AT1G62850
Rattus norvegicus (rat): Mrpl58
Danio rerio (zebrafish): mrpl58
Schizosaccharomyces pombe (fission yeast): pth4
Oryza sativa japonica (Japanese rice): 4332255

Cross-references:
GO: 0004045 0016150

References:
Richter R et al. A functional peptidyl-tRNA hydrolase, ICT1, has been recruited into the human mitochondrial ribosome. EMBO J 29:1116-25 (2010) doi:10.1038/emboj.2010.14
